a 5'-end (N(7)-methyl 5'-triphosphoguanosine)-(2'-O-methyl-purine-ribonucleoside)-ribonucleotide in mRNA + S-adenosyl-L-methionine = a 5'-end (N(7)-methyl 5'-triphosphoguanosine)-(2'-O-methyl-purine-ribonucleoside)-(2'-O-methyl-ribonucleotide) in mRNA + S-adenosyl-L-homocysteine + H(+)
Rhea reaction RHEA:53044

Left side:
- a 5'-end (N(7)-methyl 5'-triphosphoguanosine)-(2'-O-methyl-purine-ribonucleoside)-ribonucleotide in mRNA: GENERIC:13442; reactive part 5'-(N(7)-methyl 5'-triphosphoguanosine)-(2'-O-methyl-purine-ribonucleoside)-(ribonucleotide) residue (CHEBI:136977)
- S-adenosyl-L-methionine [S-adenosyl-L-methionine zwitterion]: CHEBI:59789; formula C15H23N6O5S, charge 1; SMILES C[S+](CC[C@H]([NH3+])C(=O)[O-])C[C@H]1O[C@@H](n2cnc3c(N)ncnc32)[C@H](O)[C@@H]1O
Right side:
- a 5'-end (N(7)-methyl 5'-triphosphoguanosine)-(2'-O-methyl-purine-ribonucleoside)-(2'-O-methyl-ribonucleotide) in mRNA: GENERIC:13443; reactive part 5'-(N(7)-methyl 5'-triphosphoguanosine)-(2'-O-methyl-purine-ribonucleoside)-(2'-O-methyl-ribonucleotide) residue (CHEBI:136978)
- S-adenosyl-L-homocysteine [S-adenosyl-L-homocysteine zwitterion]: CHEBI:57856; formula C14H20N6O5S, charge 0; SMILES Nc1ncnc2c1ncn2[C@@H]1O[C@H](CSCC[C@H]([NH3+])C(=O)[O-])[C@@H](O)[C@H]1O
- H(+) [hydron]: CHEBI:15378; formula H, charge 1; SMILES [H+]
Reaction SMILES (left to right): *O[C@H]1[C@@H](O)[C@H](*)O[C@@H]1COP(=O)([O-])O[C@H]1[C@@H](OC)[C@H](*)O[C@@H]1COP(=O)([O-])OP(=O)([O-])OP(=O)([O-])OC[C@H]1O[C@@H](N2C=[N+](C)C3=C2N=C(N)NC3=O)[C@H](O)[C@@H]1O.C[S+](CC[C@H]([NH3+])C(=O)[O-])C[C@H]1O[C@@H](N2C=NC3=C2N=CN=C3N)[C@H](O)[C@@H]1O>>*O[C@H]1[C@@H](OC)[C@H](*)O[C@@H]1COP(=O)([O-])O[C@H]1[C@@H](OC)[C@H](*)O[C@@H]1COP(=O)([O-])OP(=O)([O-])OP(=O)([O-])OC[C@H]1O[C@@H](N2C=[N+](C)C3=C2N=C(N)NC3=O)[C@H](O)[C@@H]1O.NC1=NC=NC2=C1N=CN2[C@@H]1O[C@H](CSCC[C@H]([NH3+])C(=O)[O-])[C@@H](O)[C@H]1O.[H+]
Status: approved, chemically balanced.
Gene Ontology function: GO:0120550 methyltransferase cap2 activity
Cross-references: KEGG R10812
Specific form of: a 5'-end (N(7)-methyl 5'-triphosphoguanosine)-(2'-O-methyl-ribonucleoside)-(ribonucleotide) in mRNA + S-adenosyl-L-methionine = a 5'-end (N(7)-methyl 5'-triphosphoguanosine)-(2'-O-methyl-ribonucleoside)-(2'-O-methyl-ribonucleotide) in mRNA + S-adenosyl-L-homocysteine + H(+) (RHEA:67024)

Literature: PMID:16516986, PMID:21310715
